Activated T cells in response to self-antigen activate B lymphocytes and macrophages (Mf)
Can rheumatoid arthritis ever cease to exist: a review of various therapeutic modalities to maintain drug-free remission?. Di Liu, et al. Am J Transl Res. 2017;9(8):3758-3775. PMC5575190, F2

Activated T cells in response to self-antigen activate B lymphocytes and macrophages (Mf). Abatacept is a fusion protein that binds to CD80 and CD86 receptors on APC to inhibit T cell activation. Activated T cells act as a crucial upstream regulatory process to induce immunological responses of B cells through increased production of autoantibodies and rheumatoid factors (RF), and abatacept also suppresses downstream B cell activation. Mff activation is also suppressed by abatacept as a result of T cell suppression. Rituximab is a targeted B cell therapy that acts by depleting CD20+ B cells. Various anti-TNF therapies (infliximab, adalimumab and etanercept), anti-IL6R (toclizumab) and anti-IL-1 (anakinra) act by neutralizing pro-inflammatory cytokines release by activated Mf. Downstream regulation represents final common pathway of joint destruction executed by osteoclasts (bone destruction) and chondrocytes (by secretion of matrix metalloproteinases, MMPs). Black arrows-increased secretion and red lines-inhibition/neutralization.
